SPON2: pathway-derived functional interactions
Reactome functional interaction network. Organism: Homo sapiens.

- SPON2 is acted on by [expression control] JUND.
- SPON2 is functionally linked, without direction, to [same complex, shared input] ITGAM, ITGB2.